# Pilocarpidine
KEGG compound C17964

[Properties]
- Formula: C10H14N2O2
- Exact mass: 194.1055
- Mol weight: 194.23

[Cross-references]
- CAS: 127-67-3
- PubChem: 96024184
- ChEBI: 81416
- J-GLOBAL: J5.399F
